Thyroid stimulating hormone (TSH) signaling pathway
Bos taurus pathway, WikiPathways WP3227
This pathway was inferred from Homo sapiens pathway WP2032 with a 97.0% conversion rate.
Classified as: thyroid-stimulating hormone signaling pathway

Human thyroid stimulating hormone (TSH) is a glycoprotein hormone secreted from the anterior pituitary lobe, which plays an important physiological role in regulation of the hypothalamus-pituitary-thyroid by stimulating production and secretion of the thyroid hormone from the thyroid gland. TSH binds to TSH receptor which is a member of the G protein-coupled receptor superfamily of integral membrane proteins. TSH exerts its action through various signaling cascades such as cAMP cascade and the phospholipase C beta-mediated inositol phosphate generation. Further, it will give signaling to NF-kappa B, mitogen activated protein kinases, protein kinase C modules. 


NetPath (http://www.netpath.org) is a collaborative project between PandeyLab at Johns Hopkins University (http://pandeylab.igm.jhmi.edu) and the Institute of Bioinformatics (http://www.ibioinformatics.org).  If you use this pathway, please cite the NetPath website until the pathway is published.

Interactions:
- TSHR -> GNA12 {GTP}
- TSHR -> GNAS {GTP}
- TSHR -> SRC {p} (dashed line)
- TSHR -> GNAI2 {GTP}
- TSHR -> GNAI1 {GTP}
- TSHR -> GNAQ {GTP}
- TSHR -> JAK1 {P}
- TSHR -> GNAI3 {GTP}
- TSHR -> PIK3R1 {P}
- TSHR -> GNA13 {GTP}
- TSHR -> GNAO1 {GTP}
- TSHR -> SCRIB
- TSHR -> JAK2 {P}
- TSHR -> STAT3 {P}
- TSHR -> PDE4D {P} (dashed line)
- TSHR -> STAT1 {P} (dashed line)
- GNAS {GTP} -> GNB1
- GNAS {GTP} -> ADCY3 (dashed line)
- GNAS {GTP} -> ADCY2 (dashed line)
- ADCY2 -> cAMP (dashed line)
- cAMP -> RAP1A {GTP} (dashed line)
- cAMP -> RAP1B {GTP} (dashed line)
- cAMP -> PKA (dashed line)
- RAP1B {GTP} -> AKT1 {P} (dashed line)
- AKT1 {P} -> MTOR {P} (dashed line)
- MTOR {P} -> RPS6KB1 {P} (dashed line)
- RPS6KB1 {P} -> RPS6 (IL-4 leads to interaction of IL-4R alpha conseved motif ITIM with SHP-1.)
- PKA -> HRAS (dashed line)
- PKA -> IGF1R (dashed line)
- PKA -> RAP1GAP {P} (dashed line)
- PKA -> MYL12B {DeP} (dashed line)
- PKA -> CDK4 {P} (dashed line)
- PKA -> CDK2 {P} (dashed line)
- PKA -> PKA (dashed line)
- HRAS -> RALGDS
- HRAS -> RAF1
- CDK4 {P} -> CCND3
- CCND3 -> CDK4 {P} (dashed line)
- CDK4 {P} -> RB1 {P}
- RB1 {P} drives transcription or translation of E2F1 RNA
- CDK2 {P} -> CCNE1
- CCNE1 -> CDK2 {P} (dashed line)
- PKA -> CREB1 {P} (dashed line)
- CREB1 {P} drives transcription or translation of TTF2 RNA
- CREB1 {P} drives transcription or translation of PAX8 RNA
- CREB1 {P} drives transcription or translation of TTF1 RNA
- SRC {p} => SRC {p}
- GNAQ {GTP} -> PLCB1 (dashed line)
- KCNIP3 -> TSHR
- (GNB1, GNG2) -> PIK3R1 {P} (dashed line)
- PIK3R2 -> PIK3CA
- PIK3CA -> PIP3 (dashed line)
- PIK3CA -> HRAS
- PIK3CA -> PDPK1 {P} (dashed line)
- PIP3 -> PIP2 (dashed line)
- PIP2 -> IP3 + DAG (promoted by PLCB1; dashed line)
- PDPK1 {P} -> AKT1 {P} (dashed line)
- DAG -> RBL2 (dashed line)
- RBL2 -> PRKCSH (PLD1) (dashed line)
- RBL2 -> RPS6KA1 {P} (dashed line)
- CDKN1B -> CDK4 {P}
- CDKN1B -> CDK2 {P}
- APEX1 -> APEX1 (dashed line)
- APEX1 -> PAX8 RNA (dashed line)
- BRAF -> MAP2K6 {P} (dashed line; IL-4 induces the Jak3-mediated phosphorylation and nuclear migration of STAT1, STAT3, and STAT5 in Spleen CD8+ T cells.)
- MAP2K6 {P} -> MAPK14 {P} (dashed line)
- MAP2K1 {P} -> MAPK1 {P} (dashed line)
- CCND3 drives transcription or translation of EGR1 RNA

Genes and proteins (66): CCND3, MAP2K1, MAPK3, PIK3R2, BRAF, EGR1, STAT1, PAX8, CGA, RAF1, MYC, SCRIB, JUN, HRAS, TTF2, KCNIP3, TTF1, GNB1, GNG2, TSHB, E2F1, FOS, TSHR, STAT3, PDPK1, PIK3CA, PIK3R1, CDK2, SRC, MAP2K3, MAP2K6, AKT1, RBL2, RPS6KB1, MAPK1, RB1, CREB1, PDE4D, GNAI1, GNA13, GNAI2, GNA12, GNAO1, GNAQ, GNAI3, MYL12B, RALGDS, GNAS, JAK2, JAK1, RPS6, MTOR, ADCY2, ADCY3, CDK4, RPS6KA1, PLD1, PLCB1, RAP1B, RAP1A, IGF1R, CCNE1, MAPK14, CDKN1B, RAP1GAP, APEX1

Diagram labels: TSH Signal Transduction Pathway; LEGEND; Protein; mRNA; Enzyme Complex; Auto catalysis; Acetylation; Proteolytic cleavage; Induced catalysis; Induced activation; Small molecule; Molecule; Translocation; Plasma membrane; Cytoplasm; Extracellular; Endosome; Endoplasmic reticulum; Golgi apparatus; Mitochondrion; Nucleus; Cell proliferation
References:
- Kandasamy K et al. (2010) NetPath: a public resource of curated signal transduction pathways. Genome Biol. PMID 20067622